Pathway figure: Activation of aromatase promoter I.4 and promoters I.3/II in breast adipose fibroblasts and promoter I.7 in breast endothelial cells
Paper: Aromatase expression and regulation in breast and endometrial cancer. Hong Zhao, et al. J Mol Endocrinol. ;57(1):R19-R33. PMC5519084, F5
Automatic matches of the figure's words to Homo sapiens gene names (unchecked): STAT3, SP1, GATA2, CREB1, PI3, CRTC2, ATF2, SF1
Automatic matches of the figure's words to Mus musculus gene names (unchecked): Stat3, Sp1, Creb1, Junb, Jund, Crtc2, Atf2, Sf1

Caption: Activation of aromatase promoter I.4 and promoters I.3/II in breast adipose fibroblasts and promoter I.7 in breast endothelial cells. (A) Glucocorticoid plus serum stimulates aromatase promoter I.4. Serum can be substituted with TNFα or one of the type I cytokines. Glucocorticoid is obligatory for promoter I.4 stimulation by binding to and activating the glucocorticoid receptor (GR), which interacts with the glucocorticoid response element (GRE) in promoter I.4. TNFα plus glucocorticoid induces expression of c-Jun and c-Fos, which heterodimerize and bind to the AP1 site in promoter I.4. Type I cytokines plus glucocorticoid, on the other hand, activate the JAK1/STAT3 pathway, resulting in binding of tyrosine phosphorylated STAT3 to the interferon γ activation site (GAS) in promoter I.4. Sp1 protein binding to its binding site is also essential for promoter I.4 stimulation. (B) Promoter I.7 is a TATA-less promoter that directs expression of 29–54% of aromatase mRNA species in breast cancer. The −299/−35 regulatory region confers maximum basal activity in endothelial cells and contains at least three critical endothelial-type motifs, including Ets, GATA and E47. The binding of GATA2 protein to the −196/−191 bp site is important for baseline promoter activity in endothelial cells. (C) Breast cancer-conditioned medium and PGE2 can activate aromatase PI.3/II via the activation and binding of various transcription factors to their cis-acting elements, driven by distinct signaling pathways. This is accompanied by binding of LRH-1, CREB1, phosphorylated ATF-2 and c-Jun, JunB, JunD, and C/EBPβ to the promoter I.3/II regulatory region.
